Glycine cleavage system

Functional roles, each with the reactions it catalyses.

Dihydrolipoamide dehydrogenase (EC 1.8.1.4)
  rxn01241: NAD + Dihydrolipoamide <=> NADH + H+ + Lipoamide
  rxn06493: NAD + Dihydrolipolprotein <=> NADH + H+ + Lipoylprotein
Lipoate-protein ligase A
  rxn07584: ATP + H+ + Lipoate <=> PPi + Lipoyl-AMP
L-serine dehydratase (EC 4.3.1.17)
  rxn00165: L-Serine => NH3 + Pyruvate
Serine hydroxymethyltransferase (EC 2.1.2.1)
  rxn00692: H2O + Glycine + 5-10-Methylenetetrahydrofolate <=> L-Serine + Tetrahydrofolate
Aminomethyltransferase (glycine cleavage system T protein) (EC 2.1.2.10)
  rxn06600: Tetrahydrofolate + S-Aminomethyldihydrolipoylprotein <=> NH3 + 5-10-Methylenetetrahydrofolate + Dihydrolipolprotein
Glycine cleavage system H protein
  rxn06493: NAD + Dihydrolipolprotein <=> NADH + H+ + Lipoylprotein
  rxn06600: Tetrahydrofolate + S-Aminomethyldihydrolipoylprotein <=> NH3 + 5-10-Methylenetetrahydrofolate + Dihydrolipolprotein
Glycine dehydrogenase [decarboxylating] (glycine cleavage system P protein) (EC 1.4.4.2)
  rxn06377: Glycine + H+ + Lipoylprotein <=> CO2 + S-Aminomethyldihydrolipoylprotein
  rxn06493: NAD + Dihydrolipolprotein <=> NADH + H+ + Lipoylprotein
Glycine dehydrogenase [decarboxylating] (glycine cleavage system P1 protein) (EC 1.4.4.2)
  rxn06377: Glycine + H+ + Lipoylprotein <=> CO2 + S-Aminomethyldihydrolipoylprotein
  rxn06493: NAD + Dihydrolipolprotein <=> NADH + H+ + Lipoylprotein
Glycine dehydrogenase [decarboxylating] (glycine cleavage system P2 protein) (EC 1.4.4.2)
  rxn06377: Glycine + H+ + Lipoylprotein <=> CO2 + S-Aminomethyldihydrolipoylprotein
  rxn06493: NAD + Dihydrolipolprotein <=> NADH + H+ + Lipoylprotein

Class: Amino Acids and Derivatives > Alanine, serine, and glycine